MCUB: pathway-derived functional interactions
Reactome functional interaction network. Organism: Homo sapiens.

MCUB is functionally linked, without direction, to [same complex, shared input] MCU, MICU1, MICU2, MICU3, SMDT1.